Pathway figure: Identification of Biomarkers Controlling Cell Fate In Blood Cell Development
Paper: Identification of Biomarkers Controlling Cell Fate In Blood Cell Development. Maryam Nazarieh, et al. Front Bioinform. 2021;1:653054. PMC9581055, F10
Candidate Homo sapiens genes, from OCR of the figure and alias matching: GATA3, MYCN, NFATC1, CDKN1C, ERG, GJA1, CTNNB1, SP1, CDKN2B, SMAD3, JUN, TAL1, FLI1, RUNX2, MITF, TNFSF13B, SMAD6, BAX, SOX9

Caption: The set of genes and TFs involved in the regulatory pathway for CD8 T-cells. Influencers (red nodes) are the target genes that are regulated by more than five TFs. Connectors are TFs (blue nodes).
